4-aminobutyrate aminotransferase, mitochondrial (gene ABAT, UniProt Q9BGI0, BMDBP00596)

Organism: Bos taurus
Type: enzyme
EC: 2.6.1.19, 2.6.1.22
General function: Amino acid transport and metabolism
Specific function: Catalyzes the conversion of gamma-aminobutyrate and L-beta-aminoisobutyrate to succinate semialdehyde and methylmalonate semialdehyde, respectively. Can also convert delta-aminovalerate and beta-alanine (By similarity).

Reactions:
Beta-Alanine + Oxoglutaric acid => Malonic semialdehyde + L-Glutamic acid
Gamma-Aminobutyric acid + Oxoglutaric acid <=> Succinic acid semialdehyde + L-Glutamic acid
(S)-b-aminoisobutyric acid + Oxoglutaric acid <=> (S)-Methylmalonic acid semialdehyde + L-Glutamic acid

Associated metabolites:
Gamma-Aminobutyric acid; L-Glutamic acid; Oxoglutaric acid; 2-Methyl-3-oxopropanoic acid; Succinic acid semialdehyde; Pyridoxal 5'-phosphate; (S)-b-aminoisobutyric acid

Pathways:
Aspartate Metabolism (SMP0087165); beta-Alanine Metabolism (SMP0087180); Glutamate Metabolism (SMP0087169); Propanoate Metabolism (SMP0087248); Valine, Leucine, and Isoleucine Degradation (SMP0087234)